Igf2bp1: innate immunity interactions
Curated in InnateDB. Organism: Mus musculus.

- Complex of 3 interactors (physical association). coimmunoprecipitation, epithelial cell, teratocarcinoma cell line, PMID 15086518
- Complex of 3 interactors (physical association). pull down, epithelial cell, teratocarcinoma cell line, PMID 15086518
- Complex of 5 interactors (physical association). pull down, epithelial cell, teratocarcinoma cell line, PMID 15086518
- Eed interacts with Igf2bp1 (physical association). coimmunoprecipitation, stem cell, embryo, PMID 24457600; affinity chromatography technology, PMID 24457600